Text mining of the figure suggests these Homo sapiens genes: BCR, LYN, AXL, BTK, MTOR, SOD2

Caption: Data presented in this study demonstrate that CLL cells contain elevated levels of H2O2 with significantly reduced O2− levels compared to normal B-cells. This is primarily due to the presence of highly active mitochondrial SOD2 enzyme in CLL cells converting O2− into H2O2 more rapidly. Overexpression of SIRT3 in CLL cells deacetylates SOD2 and likely maintains its constitutive enzymatic activity. Moreover, we have also detected reduced expression of catalase in CLL cells causing H2O2-accumulation. Although we have identified two distinct CpG-Islands (I and II) for methylation in the human catalase promoter, our results suggest that it is the Island-I, which primarily regulates catalase levels in CLL cells. Indeed, we have detected variable degrees of methylation in CpG-Island-I of the catalase promoter only in CLL cells and not in normal B-cells and that, catalase expression is reduced in CLL cells both at mRNA and protein levels. While released from mitochondria, H2O2 may activate the AXL/FGFR/AKT/ERK signaling axis and/or the BCR pathway, independent of ligand, and maintain constitutive activation levels of these cell survival pathways through a positive feedforward loop. For example, activation of AKT/mTOR pathway leads to increase of oxygen consumption and mitochondrial metabolic activities and thus, generation of ROS. Of note, we found that ROS generation or BCR activation induces SIRT3 expression in CLL cells. Therefore, one potential therapeutic intervention can be to increase ROS-scavenging capacity using antioxidants, thereby abrogating ROS signaling and suppressing tumor growth in combination with current CLL therapies.
Paper: SIRT3 overexpression and epigenetic silencing of catalase regulate ROS accumulation in CLL cells activating AXL signaling axis. Guru P. Maiti, et al. Blood Cancer J. 2021 May;11(5):93. PMC8129117, F6
Pathway figure: Proposed model of ROS generation and regulation of survival signals in CLL cells
